Reaction: ADP-beta-D-ribose + [cytochrome c]-L-arginine = 2 H(+) + a [dinitrogen reductase]-Nomega-alpha-( ADP-D-ribosyl)-L-arginine + H2O
Mass and charge balanced.

The same reaction in each source database:
- ModelSEED: H2O + ADP-D-ribosyl-nitrogen-reductases = ADPribose + Cytochrome-c-arginines

Names: ADP-ribosyl-[dinitrogen reductase] hydrolase
EC numbers: 3.2.2.24 (ADP-ribosyl-[dinitrogen reductase] hydrolase)
Source identifiers: ModelSEED rxn43540
MetaNetX MNXR185219
